N(6),N(6)-dimethyl-L-lysyl(36)-[histone H3] + 2-oxoglutarate + O2 = N(6)-methyl-L-lysyl(36)-[histone H3] + formaldehyde + succinate + CO2
Rhea reaction RHEA:21788

Left side:
- N(6),N(6)-dimethyl-L-lysyl(36)-[histone H3]: GENERIC:9787; reactive part N(6),N(6)-dimethyl-L-lysine residue (CHEBI:61976, position 36)
- 2-oxoglutarate [2-oxoglutarate(2−)]: CHEBI:16810; formula C5H4O5, charge -2; SMILES O=C([O-])CCC(=O)C(=O)[O-]
- O2 [dioxygen]: CHEBI:15379; formula O2, charge 0; SMILES O=O
Right side:
- N(6)-methyl-L-lysyl(36)-[histone H3]: GENERIC:9786; reactive part N(6)-methyl-L-lysine residue (CHEBI:61929, position 36)
- formaldehyde: CHEBI:16842; formula CH2O, charge 0; SMILES C=O
- succinate [succinate(2−)]: CHEBI:30031; formula C4H4O4, charge -2; SMILES O=C([O-])CCC(=O)[O-]
- CO2 [carbon dioxide]: CHEBI:16526; formula CO2, charge 0; SMILES O=C=O
Reaction SMILES (left to right): *N[C@@H](CCCC[NH+](C)C)C(*)=O.O=C([O-])CCC(=O)C(=O)[O-].O=O>>*N[C@@H](CCCC[NH2+]C)C(*)=O.[H]C([H])=O.O=C([O-])CCC(=O)[O-].O=C=O
Status: approved, chemically balanced.
Cross-references: MetaCyc RXN-20631
Comment: RHEA:21788 part of RHEA:42032 RHEA:21788 part of RHEA:60236
Specific form of: N(6),N(6)-dimethyl-L-lysyl-[protein] + 2-oxoglutarate + O2 = N(6)-methyl-L-lysyl-[protein] + formaldehyde + succinate + CO2 (RHEA:61948)

Enzymes curated in Swiss-Prot (2 proteins, 2 organisms):
- Homo sapiens (Human): KDM7A, Lysine-specific demethylase 7A (Q6ZMT4; physiological direction left-to-right; experimental; PMID:20023638, PMID:20622853)
- Mus musculus (Mouse): Kdm7a, Lysine-specific demethylase 7A (Q3UWM4; physiological direction left-to-right; experimental; PMID:20194436)

Literature: PMID:23103944, PMID:19927124, PMID:16362057, PMID:16603238, PMID:17163647
